# AQP2-binding multiprotein force generator complex

Organism: Rattus norvegicus
Source: CORUM
Cell line: kidney
Purification: affinity chromatography technologies
Reference: PMID 15823548

Subunits (15):
- Myl12a (myosin light chain 12A): Myosin regulatory light chain RLC-A
- Actn4 (actinin alpha 4): Alpha-actinin-4
- Myh9 (myosin, heavy chain 9): Myosin-9
- Actb (actin, beta): Actin, cytoplasmic 1
- Tpm3 (tropomyosin 3): Tropomyosin alpha-3 chain
- Scin (scinderin): Scinderin
- Actg1 (actin, gamma 1): Actin, cytoplasmic 2
- Sipa1 (signal-induced proliferation-associated 1): GTPase-activating protein
- Anxa2 (annexin A2): Annexin A2
- Anxa6 (annexin A6): Annexin A6
- Myl12b (myosin light chain 12B): Myosin regulatory light chain 12B
- Gsn (gelsolin): Gelsolin
- Aif1l (allograft inflammatory factor 1-like): Protein Aif1l
- Sptan1 (spectrin, alpha, non-erythrocytic 1): Spectrin alpha chain, non-erythrocytic 1
- Aqp2 (aquaporin 2): Aquaporin-2

Functions: intracellular protein transport; protein targeting; protein transport; channel activity; ion homeostasis; cellular ion homeostasis; plasma membrane
